# TAGLN (transgelin)

Organism: Homo sapiens
Source: PhosphoSitePlus regulatory sites

Modified sites with a known effect (3):
- K89 ubiquitylation: NPPSMVFkQMEQVAQ | function: protein degradation; ubiquitination | PMID 33771884
- K108 ubiquitylation: AEDYGVIkTDMFQTV | function: protein degradation; ubiquitination | PMID 33771884
- S181 phosphorylation: VIGLQMGsNRGASQA | domain Calponin | function: molecular association, regulation | process: cytoskeletal reorganization | protein binding: ACTB (disrupted) | PMID 11053353; 17123483

Protein type: Actin-binding; Motility/polarity/chemotaxis; Nuclear receptor co-regulator
UniProt: Q01995
